Pathway figure: High-scoring building blocks in Query 1
Paper: Metabolic pathway alignment between species using a comprehensive and flexible similarity measure. Yunlei Li, et al. BMC Syst Biol. 2008;2:111-111. PMC2677397, F11

Caption: High-scoring building blocks in Query 1. a. One of the highest-scoring "identical" building blocks (Z(B) = 34). b. One of the highest-scoring "direct" building blocks (Z(B) = 27). c. The highest-scoring "enzyme mismatch" building block (Z(B) = 16). d. The highest-scoring "direct-gap" building block (Z(B) = 23). e. The highest-scoring "enzyme mismatch-gap" building block (Z(B) = 9). f. The highest-scoring "enzyme crossover match" building block (Z(B) = 18).
